Pathway figure: Suppression effect of starvation in anorexia nervosa on mTOR system and end organ results
Paper: Understanding the complex role of mTORC as an intracellular critical mediator of whole-body metabolism in anorexia nervosa: A mini review. Nada Alaaraj, et al. Acta Biomed. 2021;92(1):e2021170. PMC7975969, F3
Possible Homo sapiens genes, matched automatically to the figure's text: IRS1, MTOR, RHEB, DEPTOR

Caption: The suppression effect of starvation in anorexia nervosa on mTOR system and end organ results. Fasting status increase AMPK activity, which leads to suppression effect on mTOR system directly and via TSC1/TSC2 complex. Reduced nutrient (e.g.: glucose and leucin) will reduced the activity of PI3K/Ak pathway and the Rag GTPases leading to suppression of mTORC activity. This will resultant reduced lipid and protein synthesis, cell growth, increase ketogenesis and reduced anabolic bone effect. Central mTOR suppression leads to stimulation of hypothalamic orexigenic centers.
